The core of the Frz system, such as chemotaxis pathways in enteric bacteria, consists of a receptor, FrzCD, a histidine kinase, FrzE, a CheW-like coupling protein FrzA and a dual response regulator protein, FrzZ ()
Cell polarity/motility in bacteria: closer to eukaryotes than expected?. Emilia M F Mauriello. EMBO J. 2010 Jul 21;29(14):2258-2259. PMC2910279, Figure 1

The core of the Frz system, such as chemotaxis pathways in enteric bacteria, consists of a receptor, FrzCD, a histidine kinase, FrzE, a CheW-like coupling protein FrzA and a dual response regulator protein, FrzZ (). MglA and MglB are downstream of the Frz pathway. The Frz pathway might act as a direct or indirect GEF of MglA and mediate the accumulation of GTP-bound MglA at the leading pole. MglB, acting as a GAP, inhibits MglA localization at the lagging pole by keeping the concentration of GTP-bound MglA very low at this site. The MglA GTPase activity is essential to establish the correct polar localization of RomR and PilT, but not AlgZ. showed that in the absence of MglA, AglZ and FrzS are mislocalized (AglZ also signals directly to FrzCD). In the absence of MglA, activity cells still reverse, suggesting the presence of a yet unproved regulatory activity of the Frz pathway on MglA (dashed line) and the existence of an intrinsic reversal clock.

Text mining of the figure suggests these Homo sapiens genes: TJAP1, RASA1, SLC2A4RG
